A KEGG ortholog group

## Functional classification
- KEGG Orthology (KO) > Brite Hierarchies > Protein families: genetic information processing > Ubiquitin system
- Ubiquitin system > Ubiquitin ligases (E3) > Multi subunit type E3 > Cul3 complex > Adoptor and target recognizing subunit (BTB)

The ortholog described above: kelch-like protein 29
KEGG ortholog K10465
Symbol: KLHL29, KBTBD9

## Genes in model organisms
- Homo sapiens (human): KLHL29
- Mus musculus (house mouse): Klhl29
- Rattus norvegicus (rat): Klhl29
- Danio rerio (zebrafish): 100334314, klhl29

## References
- Sun Z et al. The novel fusion transcript NR5A2-KLHL29FT is generated by an insertion at the KLHL29 locus. Cancer 123:1507-1515 (2017) PMID:28081303
